Regulator: IRX2
Type: protein
Organism: Homo sapiens
Identifier: Q9BZI1
Protein name: Iroquois-class homeodomain protein IRX-2

Targets:
1. IRX2 represses the expression of CCL5 by transcriptional regulation (indirect). PMID 26560478
2. IRX2 represses the expression of CXCL10 by transcriptional regulation (indirect). PMID 26560478